SSX2 (synovial sarcoma, X breakpoint 2)
Signalling relations curated in SPIKE. Organism: Homo sapiens.

Interacts with: LHX4 [PMID 17667940]; SSX2IP (IP) [PMID 16189514]; RAB3IP (IP) [PMID 16189514]